TUBB8: pathway-derived functional interactions
Reactome functional interaction network. Organism: Homo sapiens.

- TUBB8 is acted on by [catalysis, same complex] HTT.
- TUBB8 is functionally linked, without direction, to [same complex] DCTN1, DNAH3, DNAH5, DNAH7, DNAH8, DNAI2, DNAL4, DYNC1H1, DYNC1I1, DYNC1I2, DYNC1LI1, DYNC1LI2, DYNLL1, DYNLL2, HAP1.